Reaction: Pyrene-1,2-oxide (MNXM12820) = 1-Hydroxypyrene (MNXM738751)
Mass and charge balanced.
Compounds:
- Pyrene-1,2-oxide (MNXM12820; chebi:81618), C16H10O, charge 0, SMILES C1=CC2=C3C(=C1)C=CC1=CC4OC4C(=C13)C=C2
- 1-Hydroxypyrene (MNXM738751; chebi:34093), C16H10O, charge 0, SMILES OC1=CC=C2C=CC3=CC=CC4=C3C2=C1C=C4

The same reaction in each source database:
- KEGG: Pyrene-1,2-oxide <=> 1-Hydroxypyrene
- ModelSEED: Pyrene-1,2-oxide = 1-Hydroxypyrene

Names: R09170

Source identifiers: KEGG R09170, ModelSEED rxn16032
MetaNetX MNXR112607
